# Atractyloside G
KEGG compound C17864

[Properties]
* Formula: C21H36O8
* Exact mass: 416.2410
* Mol weight: 416.50

[Cross-references]
* PubChem: 163311865
